# Hydrocortisone phosphate Predicted Metabolism Pathway new (PW176065)

Organism: Homo sapiens
Category: Metabolic

## Description
Metabolites of Hydrocortisone phosphate are predicted with biotransformer.

## Proteins
Cytochrome P450 3A4 (CYP3A4, P08684)

## Compounds and other labels in the diagram
Liver; Phosphate

## References
PMID 35536252